SynGO synapse annotation of Snap23
Organism: Rattus norvegicus
Type: Gene Ontology causal activity model
Rationale: Fig.2: "Exocytic events of GluA2 and γ2S are constitutive events mediated by different SNAPs" SNAP23 is needed for constituitive insertion of GABAA receptor but not of AMPA receptor. Tested with fluorescence microscopy and phluorin-tagged receptor subunits. Used shRNA KD and rescue with OE of shRNA insensitive SNAP23. Fig.3: "Effects of of SNAP25 and SNAP23 on synaptic surface expression of GluA2 and γ2S and basal synaptic transmission" - Fig.3C/D: "Knockdown of SNAP23, but not SNAP25, significantly reduced synaptic surface levels of γ2, which colocalized with the inhibitory presynaptic marker VGAT (Fig. 3 C and D)" - Fig.3G/H: "Knockdown of SNAP23, but not SNAP25, significantly reduced GABAA-receptor mediated mIPSC amplitude (Fig. 3 G and H). These results are consistent with the specific effects of SNAP25 and SNAP23 on constitutive exocytosis and synaptic surface levels of GluA2 and γ2S, respectively. The SNAP25 or SNAP23-dependent exocytosis of AMPA or GABAA receptors significantly affects excitatory and inhibitory synaptic transmission in neurons at the basal state.". Experimental description: - Dissociated culture: "Rat hippocampi from day-18 embryos were seeded..."
Gene products: Snap23

Annotated activities:
1. activity of Snap23 [RNAi, cell-based assay, confocal microscopy, patch-clamp recording: PMID 26839408]
   part of: exocytic insertion of neurotransmitter receptor to postsynaptic membrane (occurs in GABA-ergic synapse (part of hippocampal formation)) [PMID 26839408]